Pathway figure: Interplay between PARP Inhibitors and Immunotherapy in Ovarian Cancer: The Rationale behind a New Combination Therapy
Paper: The Interplay between PARP Inhibitors and Immunotherapy in Ovarian Cancer: The Rationale behind a New Combination Therapy. Brigida Anna Maiorano, et al. Int J Mol Sci. 2022 Apr;23(7):3871. PMC8998760, F1
Automatic matches of the figure's words to Homo sapiens gene names (unchecked): GSK3B, CGAS, IRF3

Caption: The interplay between PARP inhibitors (PARPis) and immune checkpoint inhibitors (ICIs). When double-strand DNA breaks (DSBs) occur and PARPis block PARP complex, DNA fragments accumulate in the cytoplasm. As a result, neo-antigens accumulate on the cell surface, where they are recognized by antigen-presenting cells (APCs), activating the immune response. Moreover, the Stimulator of interferon genes (STING) pathway is activated: DNA fragments are recognized by cytosolic sensor cGMP-AMP synthetase (cGAS), cGAS activates 2′-5′ cyclic GMP-AMP (cGAMP), cGAMP switches on STING, STING modulates transcription factors such as Nuclear factor-kappa B (NF-kB), and Interferon regulatory factor 3 (IRF3), resulting in the transcription of related cytokines (Interferon [IFN], IL-6, tumor necrosis factor-alpha [TNFα]), promoting immune response. IFN increases the expression of Programmed Death-Ligand 1 (PD-L1) on the cell surface. The activation of the sensor system Ataxia-Telangiectasia Mutated (ATM)-ATR Serine/Threonine Kinase (ATR)-Checkpoint kinase 1 (CHEK1) in case of DSBs, and the STAT-IRF pathway, increase PD-L1. Finally, DSBs inactivate glycogen synthase kinase 3-beta (GSK3β), responsible for PD-L1 proteasomal degradation, increasing PD-L1 cellular expression. These modifications result in a more immune responsive TME: increased surface neo-antigens, increased PD-L1 expression, cytokines, and chemotactic factors determine an increase in number and function of APCs, T-cells, NK cells, and decrease in immunosuppressive elements such as myeloid-derived suppressor cells and M2 macrophages.
